Category: Intermediate level
Organism: Homo sapiens
Source: UniProt tissue, tissue

Members (31):
- ADIPOR1, ARHGAP29, CHST10, CLMN, CNTN6, CSMD1, CSMD2, CSMD3, DOCK1, DOCK2, DOCK9, DPT, ERVW-1, GALNT11, GALNT12, GALNT15, GPRC6A, KIFBP, LRP3, NIPSNAP3A, ORMDL1, PEX26, PRADC1, PREX1, RBM39, RRP12, RTRAF, SLC25A24, SPEN, TERT, ZFYVE16